Dextran 70 (JP19/USP)
KEGG drug D06540
Also called: Xeran (TN)

Properties:
  Formula: (C12H20O10)n

Efficacy:
  Plasma volume extender

Interactions:
  DDI search

Classification:
  Anatomical Therapeutic Chemical (ATC) classification > B BLOOD AND BLOOD FORMING ORGANS > B05 BLOOD SUBSTITUTES AND PERFUSION SOLUTIONS > B05A BLOOD AND RELATED PRODUCTS > B05AA Blood substitutes and plasma protein fractions > B05AA05 Dextran
  Drugs listed in the Japanese Pharmacopoeia > Chemicals

Comment:
  Average molecular weight is in the 63,000 to 77,000 range.
  Same as: C00372
  ATC code: B05AA05
  Chemical structure group: DG00180
  Product (DG00180): D02141<US> D06539<US>

Cross-references:
  CAS: 9004-54-0
  PubChem: 47208196
  J-GLOBAL: J946F
